salvage pathways of pyrimidine deoxyribonucleotides (PW002061)

Organism: Escherichia coli K-12 MG1655
Source: ECMDB

Reactions of these enzymes among the pathway's metabolites
1. Deoxycytidine + Water + Hydrogen Ion => Ammonium + Deoxyuridine; enzyme: Cytidine deaminase (cdd)
2. Deoxyuridine + Adenosine triphosphate => Adenosine diphosphate + Hydrogen Ion + dUMP; enzyme: Thymidine kinase (tdk)
3. Deoxyuridine + Phosphate => Uracil + Deoxyribose 1-phosphate; enzyme: Thymidine phosphorylase (deoA)
4. Deoxyribose 1-phosphate + Thymine => Phosphate + Thymidine; enzyme: Thymidine phosphorylase (deoA)
5. Thymidine + Adenosine triphosphate => Adenosine diphosphate + Hydrogen Ion + 5-Thymidylic acid; enzyme: Thymidine kinase (tdk)
6. Thymidine + Phosphate <=> Thymine + Deoxyribose 1-phosphate; enzyme: Thymidine phosphorylase (deoA)

Proteins
Cytidine deaminase (cdd, b2143, P0ABF6); Nucleoside permease nupC (nupC, b2393, P0AFF2); Nucleoside permease nupG (nupG, b2964, P0AFF4); Thymidine kinase (tdk, b1238, P23331); Thymidine phosphorylase (deoA, b4382, P07650)

Metabolites
5-Thymidylic acid; ADP; Adenosine triphosphate; Ammonium; Deoxycytidine; Deoxyribose 1-phosphate; Deoxyuridine; Hydrogen ion; Magnesium; Phosphate; Thymidine; Thymine; Uracil; Water; dCTP; dUMP